Pathway: L-tryptophan biosynthesis
Organism: Polynucleobacter asymbioticus (strain DSM 18221 / CIP 109841 / QLW-P1DMWA-1) (Polynucleobacter necessarius subsp. asymbioticus)

Class: Amino-acid biosynthesis

Sub-pathway: L-tryptophan from chorismate
Step 2 of 5: Anthranilate phosphoribosyltransferase, gene trpD (Pnuc_0146), UniProt A4SV53, EC 2.4.2.18
  N-(5-phospho-beta-D-ribosyl)anthranilate + diphosphate = 5-phospho-alpha-D-ribose 1-diphosphate + anthranilate [RHEA:11768]
  Cofactors: Mg(2+)
  Evidence for the pathway: by sequence model
Step 4 of 5: Indole-3-glycerol phosphate synthase, gene trpC (Pnuc_0145), UniProt A4SV52, EC 4.1.1.48
  1-(2-carboxyphenylamino)-1-deoxy-D-ribulose 5-phosphate + H(+) = (1S,2R)-1-C-(indol-3-yl)glycerol 3-phosphate + CO2 + H2O [RHEA:23476]
  Evidence for the pathway: by sequence model
Step 5 of 5: Tryptophan synthase alpha chain, gene trpA (Pnuc_0773), UniProt A4SWX7, EC 4.2.1.20
  (1S,2R)-1-C-(indol-3-yl)glycerol 3-phosphate + L-serine = D-glyceraldehyde 3-phosphate + L-tryptophan + H2O [RHEA:10532]
  Evidence for the pathway: by sequence model
